# C1c-C2c:*-*:C1y+C6a+X-C2b+C6a+X; C1y-C2b:O7x-*:C1c+C2x-C2c+C2b; O7x-O6a:C1y-*:C7x-C6a
KEGG reaction class RC02117 (atom-type changes at the reaction centre, the different atoms and the matched atoms)

Substrate-product pairs
2-Fluoro-cis,cis-muconate / 5-Fluoromuconolactone

Reactions
2-Fluoro-cis,cis-muconate <=> 5-Fluoromuconolactone (R08119)

Pathways
Fluorobenzoate degradation (rn00364)
Microbial metabolism in diverse environments (rn01120)

Orthologs
chloromuconate cycloisomerase [EC:5.5.1.7] (K01860)
